Regulon: NrdR regulon
Species: Acetobacter pasteurianus IFO 3283-01
Database: RegPrecise 3
Biological process: Deoxyribonucleotide biosynthesis
Effector: Deoxyribonucleotides
Regulator family: NrdR
Regulator locus tag: APA01_12530
Regulog: NrdR - Rhodospirillales
Regulator type: Transcription factor
Regulation mode: repressor
Size: 2 genes in 1 operons
Method: comparative genomics reconstruction; positions are relative to the first gene's start codon

Regulated operons:
- nrdA-nrdB. Sites: TCACTAGATATAGGGG at -109 (score 5); GCACGAGATATGGTGC at -77 (score 4.2). Genes: nrdA (APA01_10600): Ribonucleotide reductase of class Ia (aerobic), alpha subunit (EC 1.17.4.1); nrdB (APA01_10610): Ribonucleotide reductase of class Ia (aerobic), beta subunit (EC 1.17.4.1).
